TRNA modification in Xanthomonas oryzae pv. oryzae (strain PXO99A)

Class: tRNA modification

Member: tRNA-cytidine(32) 2-sulfurtransferase, gene ttcA (PXO_03846), UniProt B2SIG7, EC 2.8.1.-
  cytidine(32) in tRNA + S-sulfanyl-L-cysteinyl-[cysteine desulfurase] + AH2 + ATP => 2-thiocytidine(32) in tRNA + L-cysteinyl-[cysteine desulfurase] + A + AMP + diphosphate + H(+) [RHEA:57048]
  Cofactors: Mg(2+), [4Fe-4S] cluster
  Location: Cytoplasm
  Evidence for the pathway: by sequence model
